Diethylstilbestrol
Xenopus laevis, Comparative Toxicogenomics Database, MeSH D004054

Interactions in context:
- Diethylstilbestrol inhibits the reaction [[6-fluorotestosterone co-treated with Norgestrel] binds to and results in increased activity of AR.L protein] (PMID 33049310)
- Diethylstilbestrol binds to and results in increased activity of ESR1.L protein (PMID 33049310)
- Diethylstilbestrol binds to and results in increased activity of ESR2.L protein (PMID 33049310)
